C1a-C1a:C1z+*-*+C8y:*-*; C1a-C1a:C2y+*-*+C8y:*-*; C1x-C8x:*-*:C1x+C2y-C8y+C8x; C1x-C8y:*-C1a:C1x+C1x-C8x+C8y; C1x-C8y:*-C1a:C1x+C1z-C8y+C8y; C1z-C8y:C1a-*:C1a+C1x+C2y-C1a+C8y+C8y; C2y-C8x:C1a-*:C1x+C2y-C8x+C8y
KEGG reaction class RC02962 (atom-type changes at the reaction centre, the different atoms and the matched atoms)

Substrate-product pairs:
* Thiothece-474 / Okenone

Reactions:
* Thiothece-474 + 2 Acceptor <=> Okenone + 2 Reduced acceptor (R07849)

Pathways:
* Carotenoid biosynthesis (rn00906)
* Biosynthesis of secondary metabolites (rn01110)

Orthologs:
* carotenoid chi-ring synthase [EC:1.3.99.40] (K25074)
